Isopentadecanoylcardiolipin (B. subtilis) (cpd15797) in ModelSEED biochemistry

formula C69H132O17P2, charge -2, mass 1294.0

Formed in:
- 2 Diisopentadecanoylphosphatidylglycerol <=> Glycerol + Isopentadecanoylcardiolipin (B. subtilis) (rxn10340)
Consumed in:
- 0.01816 phosphatidylethanolamine ditetradecanoyl + 0.07327 phosphatidylethanolamine dihexadecanoyl + 0.02483 phosphatidylethanolamine dioctadecanoyl + 0.005699 Phosphatidylglycerol ditetradecanoyl + 0.02308 Phosphatidylglycerol dihexadecanoyl + 0.007846 Phosphatidylglycerol dioctadecanoyl + 0.05369 Diisoheptadecanoylphosphatidylethanolamine + 0.1262 Dianteisoheptadecanoylphosphatidylethanolamine + 0.008684 Diisotetradecanoylphosphatidylethanolamine + 0.1459 Diisopentadecanoylphosphatidylethanolamine + 0.2473 Dianteisopentadecanoylphosphatidylethanolamine + 0.0341 Diisohexadecanoylphosphatidylethanolamine + 0.008709 Triglucosyl-1,2 dipalmitoylglycerol + 0.002095 Triglucosyl-1,2 dimyristoylglycerol + 0.003029 Triglucosyl-1,2 distearoylglycerol + 0.006468 Triglucosyl-1,2 diisoheptadecanoylglycerol + 0.0152 Triglucosyl-1,2 dianteisoheptadecanoylglycerol + 0.001002 Triglucosyl-1,2 diisotetradecanoylglycerol + 0.0171 Triglucosyl-1,2 diisopentadecanoylglycerol + 0.02897 Triglucosyl-1,2 dianteisopentadecanoylglycerol + 0.004053 Triglucosyl-1,2 diisohexadecanoylglycerol + 0.01694 Diisoheptadecanoylphosphatidylglycerol + 0.03982 Dianteisoheptadecanoylphosphatidylglycerol + 0.002726 Diisotetradecanoylphosphatidylglycerol + 0.04589 Diisopentadecanoylphosphatidylglycerol + 0.07776 Dianteisopentadecanoylphosphatidylglycerol + 0.01074 Diisohexadecanoylphosphatidylglycerol + 0.01447 Diglucosyl-1,2 dipalmitoylglycerol + 0.003517 Diglucosyl-1,2 dimyristoylglycerol + 0.004989 Diglucosyl-1,2 distearoylglycerol + 0.0107 Diglucosyl-1,2 diisoheptadecanoylglycerol + 0.02515 Diglucosyl-1,2 dianteisoheptadecanoylglycerol + 0.001682 Diglucosyl-1,2 diisotetradecanoylglycerol + 0.02855 Diglucosyl-1,2 diisopentadecanoylglycerol + 0.04838 Diglucosyl-1,2 dianteisopentadecanoylglycerol + 0.006735 Diglucosyl-1,2 diisohexadecanoylglycerol + 0.01119 Monoglucosyl-1,2 dipalmitoylglycerol + 0.00276 Monoglucosyl-1,2 dimyristoylglycerol + 0.003807 Monoglucosyl-1,2 distearoylglycerol + 0.008216 Monoglucosyl-1,2 diisoheptadecanoylglycerol + 0.01931 Monoglucosyl-1,2 dianteisoheptadecanoylglycerol + 0.00132 Monoglucosyl-1,2 diisotetradecanoylglycerol + 0.02224 Monoglucosyl-1,2 diisopentadecanoylglycerol + 0.03768 Monoglucosyl-1,2 dianteisopentadecanoylglycerol + 0.005208 Monoglucosyl-1,2 diisohexadecanoylglycerol + 0.002845 Palmitoyllysylphophatidylglycerol + 0.0006934 Myristoyllysylphophatidylglycerol + 0.0009777 Stearoyllysylphophatidylglycerol + 0.0021 Isoheptadecanoyllysylphophatidylglycerol + 0.004935 Anteisoheptadecanoyllysylphophatidylglycerol + 0.0003316 Isotetradecanoyllysylphophatidylglycerol + 0.005621 Isopentadecanoyllysylphophatidylglycerol + 0.009523 Anteisopentadecanoyllysylphophatidylglycerol + 0.001324 Isohexadecanoyllysylphophatidylglycerol + 0.0005977 Palmitoylcardiolipin (B. subtilis) + 0.0001484 Myristoylcardiolipin (B. subtilis) + 0.0002022 Stearoylcardiolipin (B. subtilis) + 0.0004375 Isoheptadecanoylcardiolipin (B. subtilis) + 0.001028 Anteisoheptadecanoylcardiolipin (B. subtilis) + 0.001192 Isopentadecanoylcardiolipin (B. subtilis) + 0.002019 Anteisopentadecanoylcardiolipin (B. subtilis) + 0.0002781 Isohexadecanoylcardiolipin (B. subtilis) <=> Lipid composition of B. subtilis (rxn10201)
- 6.06e-05 phosphatidylethanolamine ditetradecanoyl + 5.57e-05 phosphatidylethanolamine dihexadecanoyl + 5.15e-05 phosphatidylethanolamine dioctadecanoyl + 5.78e-05 Phosphatidylglycerol ditetradecanoyl + 5.33e-05 Phosphatidylglycerol dihexadecanoyl + 4.95e-05 Phosphatidylglycerol dioctadecanoyl + 5.35e-05 Diisoheptadecanoylphosphatidylethanolamine + 5.35e-05 Dianteisoheptadecanoylphosphatidylethanolamine + 6.06e-05 Diisotetradecanoylphosphatidylethanolamine + 5.8e-05 Diisopentadecanoylphosphatidylethanolamine + 5.8e-05 Dianteisopentadecanoylphosphatidylethanolamine + 5.57e-05 Diisohexadecanoylphosphatidylethanolamine + 5.14e-05 Diisoheptadecanoylphosphatidylglycerol + 5.14e-05 Dianteisoheptadecanoylphosphatidylglycerol + 5.78e-05 Diisotetradecanoylphosphatidylglycerol + 5.55e-05 Diisopentadecanoylphosphatidylglycerol + 5.55e-05 Dianteisopentadecanoylphosphatidylglycerol + 5.33e-05 Diisohexadecanoylphosphatidylglycerol + 2.85e-05 Palmitoylcardiolipin (B. subtilis) + 3.11e-05 Myristoylcardiolipin (B. subtilis) + 2.63e-05 Stearoylcardiolipin (B. subtilis) + 2.74e-05 Isoheptadecanoylcardiolipin (B. subtilis) + 2.74e-05 Anteisoheptadecanoylcardiolipin (B. subtilis) + 2.97e-05 Isopentadecanoylcardiolipin (B. subtilis) + 2.97e-05 Anteisopentadecanoylcardiolipin (B. subtilis) + 2.85e-05 Isohexadecanoylcardiolipin (B. subtilis) <=> Generic lipid content (rxn11921)
- 0.0002371 Isoheptadecanoylcardiolipin (B. subtilis) + 0.0002576 Isopentadecanoylcardiolipin (B. subtilis) + 0.0002469 Isohexadecanoylcardiolipin (B. subtilis) <=> Isobranched carbiolipin (rxn12463)
- 0.0115188 Phosphatidylglycerol ditetradecanoyl + 0.0466491 Phosphatidylglycerol dihexadecanoyl + 0.0158583 Phosphatidylglycerol dioctadecanoyl + 0.0176025 Triglucosyl-1,2 dipalmitoylglycerol + 0.00423439 Triglucosyl-1,2 dimyristoylglycerol + 0.00612218 Triglucosyl-1,2 distearoylglycerol + 0.0130731 Triglucosyl-1,2 diisoheptadecanoylglycerol + 0.0307221 Triglucosyl-1,2 dianteisoheptadecanoylglycerol + 0.00202523 Triglucosyl-1,2 diisotetradecanoylglycerol + 0.0345623 Triglucosyl-1,2 diisopentadecanoylglycerol + 0.0585539 Triglucosyl-1,2 dianteisopentadecanoylglycerol + 0.00819188 Triglucosyl-1,2 diisohexadecanoylglycerol + 0.0342389 Diisoheptadecanoylphosphatidylglycerol + 0.0804838 Dianteisoheptadecanoylphosphatidylglycerol + 0.00550976 Diisotetradecanoylphosphatidylglycerol + 0.0927524 Diisopentadecanoylphosphatidylglycerol + 0.157168 Dianteisopentadecanoylphosphatidylglycerol + 0.0217076 Diisohexadecanoylphosphatidylglycerol + 0.0292466 Diglucosyl-1,2 dipalmitoylglycerol + 0.00710852 Diglucosyl-1,2 dimyristoylglycerol + 0.0100837 Diglucosyl-1,2 distearoylglycerol + 0.0216267 Diglucosyl-1,2 diisoheptadecanoylglycerol + 0.0508329 Diglucosyl-1,2 dianteisoheptadecanoylglycerol + 0.00339964 Diglucosyl-1,2 diisotetradecanoylglycerol + 0.057705 Diglucosyl-1,2 diisopentadecanoylglycerol + 0.0977851 Diglucosyl-1,2 dianteisopentadecanoylglycerol + 0.0136127 Diglucosyl-1,2 diisohexadecanoylglycerol + 0.0226171 Monoglucosyl-1,2 dipalmitoylglycerol + 0.00557848 Monoglucosyl-1,2 dimyristoylglycerol + 0.00769467 Monoglucosyl-1,2 distearoylglycerol + 0.0166061 Monoglucosyl-1,2 diisoheptadecanoylglycerol + 0.0390292 Monoglucosyl-1,2 dianteisoheptadecanoylglycerol + 0.00266797 Monoglucosyl-1,2 diisotetradecanoylglycerol + 0.0449513 Monoglucosyl-1,2 diisopentadecanoylglycerol + 0.0761584 Monoglucosyl-1,2 dianteisopentadecanoylglycerol + 0.0105264 Monoglucosyl-1,2 diisohexadecanoylglycerol + 0.00575028 Palmitoyllysylphophatidylglycerol + 0.00140149 Myristoyllysylphophatidylglycerol + 0.00197612 Stearoyllysylphophatidylglycerol + 0.0042445 Isoheptadecanoyllysylphophatidylglycerol + 0.00997457 Anteisoheptadecanoyllysylphophatidylglycerol + 0.000670226 Isotetradecanoyllysylphophatidylglycerol + 0.0113611 Isopentadecanoyllysylphophatidylglycerol + 0.0192478 Anteisopentadecanoyllysylphophatidylglycerol + 0.00267606 Isohexadecanoyllysylphophatidylglycerol + 0.00120806 Palmitoylcardiolipin (B. subtilis) + 0.000299945 Myristoylcardiolipin (B. subtilis) + 0.000408685 Stearoylcardiolipin (B. subtilis) + 0.00088427 Isoheptadecanoylcardiolipin (B. subtilis) + 0.00207778 Anteisoheptadecanoylcardiolipin (B. subtilis) + 0.00240926 Isopentadecanoylcardiolipin (B. subtilis) + 0.00408078 Anteisopentadecanoylcardiolipin (B. subtilis) + 0.000562093 Isohexadecanoylcardiolipin (B. subtilis) <=> Lipid composition of B. subtilis (rxn13568)